Caption: Association among susceptibility pathways and GO terms. a Each node is a subcomponent. Connecting lines are drawn if the overlapping coefficient between the two nodes is greater than 0.8. This picture was drawn by Cytoscape with EnrichmentMap plugin, using the standard gene set file. b The relationship between the susceptibility GO terms. The relationship between the GO terms was based on the knowledge from the European Bioinformatics Institute. All gene sets which were enriched in our GWAS pathway analyses were colored. Of the GO terms, 10 terms belonged to a transporter activity term. Both substrate-specific transporter activity term and transmembrane transporter activity term are part of the transporter activity term and have a child term of substrate-specific transmembrane transporter activity. Both terms of substrate-specific channel activity and ion transmembrane transporter activity are part of the substrate-specific transmembrane transporter activity term, and have a child term of ion channel activity which had a child term of cation channel activity. In addition, cation transmembrane transporter activity was part of ion transmembrane transporter activity, and had a child term of metal ion transmembrane transporter activity. Gated channel activity term was a child term of transmembrane transporter activity and shared several child terms with ion channel activity term
Paper: Identification of susceptibility pathways for the role of chromosome 15q25.1 in modifying lung cancer risk. Xuemei Ji, et al. Nat Commun. 2018;9:3221. PMC6089967, F3
Pathway figure: Association among susceptibility pathways and GO terms
